SynGO synapse annotation of Vhl
Organism: Mus musculus
Type: Gene Ontology causal activity model
Rationale: Fig.4: - "FLNA Is Expressed in Dendritic Filopodia and Spines" - "FLNA Is Stabilized by Hypoxia, DMOG, or PHD2 Knockdown" - Note: VHL is present in PSD (Fig.4C). Experimental description: - "We prepared postsynaptic density (PSD) fractions from 2-week-old wild-type (WT) mice" - Dissociated cultures are of rat and mouse species (both were tested and reported to give comparable results)

Annotated activities:
1. activity of Vhl [cell fractionation, immunodetection assay, qualitative western immunoblotting: PMID 26972007]
   occurs in: postsynaptic density (part of glutamatergic synapse (part of hippocampal formation)) [PMID 26972007]

Gene products: Vhl